Operon: ytzK to tyrS operon
Species: Bacillus subtilis 168
Database: SubtiWiki

Genes in order:
1. ytzK (BSU_29679): unknown
2. tyrS (BSU_29670): tyrosyl-tRNA synthetase (major)

Repressed by: ccpA, codY
Sigma factor: sigA
